# The Xanthan Gum Polysaccharide Biosynthesis/Export, GumE (GumE) Family (TC 9.B.30)

Transporter Classification Database family. Class 9: Incompletely Characterized Transport Systems; subclass 9.B: Putative transport proteins. 2 transport systems.

9.B.30.1.1  The xanthan gum biosynthetic/export protein, GumE of 432 aas and 12 TMSs in a 5 + 4 + 3 TMS arrangment (Bianco et al. 2014).
  Example: GumE of Xanthomonas campestris [Proteobacteria]
  Protein: B0RRI0 - GumE protein - Xanthomonas campestris pv. campestris (strain B100) - 11 TMS

9.B.30.1.2  Putative cell surface polysaccharide polymerase of 424 aas and 9 TMSs in a 4 + 3 + 2 TMS arrangement
  Example: GumE homologue of Marinobacter nanhaiticus [Proteobacteria]
  Protein: N6VX30 - Putative surface polysaccharide polymerase - Marinobacter nanhaiticus D15-8W - 8 TMS